Translesion Synthesis by POLH

Organism: Homo sapiens
Source: Reactome R-HSA-110320; GO: error-free translesion synthesis (GO:0070987)

Parent pathway: Translesion synthesis by Y family DNA polymerases bypasses lesions on DNA template

DNA polymerase eta (POLH) consists of 713 amino acids and can bypass thymidine-thymidine dimers, correctly adding two dAMPs opposite to the lesion. Mutations in the POLH gene result in the loss of this bypass activity and account for the XP variant phenotype (XPV) in human xeroderma pigmentosum disorder patients. POLH can carry out TLS past various UV and chemically induced lesions via two steps: (a) preferential incorporation of correct bases opposite to the lesion (b) conditional elongation only at the sites where such correct bases are inserted (Masutani et al. 1999, Masutani et al. 2000).
References, PMID: 10369688, 10856253

Steps in order:

Step 1: RCHY1 binds POLH
RCHY1 (Pirh2) is an E3 ubiquitin ligase that binds DNA polymerase eta (POLH). This interaction involves the polymerase-associated domain of POLH and the RING finger of RCHY1 (Jung et al. 2010).
Equation: RCHY1 + POLH -> POLH:RCHY1
Takes place in: nucleoplasm
Where:
  POLH:RCHY1 = complex of RCHY1, POLH
References, PMID: 20008555
Leads to: step 2

Step 2: RCHY1 monoubiquitinates POLH
RCHY1 (Pirh2) acts as an E3 ubiquitin ligase to monoubiquitinate POLH (DNA polymerase eta) on lysine residues K682, K686, K694 and K709 located in the NLS (nuclear localization signal) of POLH (Jung et al. 2011). The NLS sequence of POLH is located between UBZ domain and PIP box, involved in POLH binding to monoubiquitinated PCNA (MonoUb:K164-PCNA). POLH monoubiquitination masks the PCNA-interaction region, thus disabling POLH binding to MonoUb:K164-PCNA and preventing POLH-mediated translesion DNA synthesis (TLS) (Bienko et al. 2010).
Equation: POLH:RCHY1 + 4 Ubiquitin -> RCHY1 + MonoUb:K682,K686,K694,K709-POLH
Takes place in: nucleoplasm
Catalyst: POLH:RCHY1, ubiquitin-protein transferase activity (active unit: RCHY1) (EC 6.3.2.19)
Where:
  Ubiquitin = any of RPS27A(1-76), UBA52(1-76), UBB(1-76), UBB(77-152), UBB(153-228), UBC(1-76), UBC(77-152), UBC(153-228), UBC(229-304), UBC(305-380), UBC(381-456), UBC(457-532), UBC(533-608), UBC(609-684)
  MonoUb:K682,K686,K694,K709-POLH = complex of MonoUb-K682,K686,K694,K709-POLH, 4 Ubiquitin
  MonoUb-K682,K686,K694,K709-POLH: with ubiquitinylated lysine at 682, ubiquitinylated lysine at 686, ubiquitinylated lysine at 694, ubiquitinylated lysine at 709
References, PMID: 21791603, 20159558

Step 3: Binding of Pol eta to lesioned DNA template
DNA polymerase eta (POLH) belongs to Y family of DNA polymerases. POLH binds PCNA monoubiquitinated at lysine K164 by the RAD18:UBE2B (RAD18:RAD6) or RBX1:CUL4:DDB1:DTL complexes in response to DNA damage. POLH C-terminus contains a conserved PCNA interaction motif, while the catalytic domain of POLH contains a conserved monoubiquitin binding motif. POLH is most efficient in recognition and repair of thymine-thymine cyclobutane pyrimidine dimers (TT-CPD) induced by UV-mediated DNA damage (Masutani et al. 2000, Kannouche et al. 2004)
Equation: POLH + MonoUb:K164-PCNA:RPA:RFC:TT-CPD-DNA Template -> Pol eta:damaged DNA template complex
Takes place in: nucleoplasm
Negative regulators: RCHY1
Where:
  MonoUb:K164-PCNA:RPA:RFC:TT-CPD-DNA Template = complex of TT-CPD-DNA Template, MonoUb:K164-PCNA:RPA:RFC
  MonoUb:K164-PCNA:RPA:RFC = complex of RPA heterotrimer, RFC Heteropentamer, MonoUb:K164-PCNA homotrimer
  RPA heterotrimer = complex of RPA2, RPA1, RPA3
  RFC Heteropentamer = complex of RFC3, RFC1, RFC5, RFC2, RFC4
  MonoUb:K164-PCNA homotrimer = complex of 2 PCNA, MonoUb:K164-PCNA
  MonoUb:K164-PCNA = complex of MonoUb-K164-PCNA, Ubiquitin
  MonoUb-K164-PCNA: with ubiquitinylated lysine at 164
  Pol eta:damaged DNA template complex = complex of POLH, MonoUb:K164-PCNA:RPA:RFC:TT-CPD-DNA Template
References, PMID: 15149598, 10856253
Follows, from another pathway: RAD18:UBE2B or RBX1:CUL4:DDB1:DTL monoubiquitinates PCNA (in Recognition of DNA damage by PCNA-containing replication complex)
Leads to: step 4

Step 4: Insertion of correct bases opposite the lesion by POLH
DNA polymerase eta (POLH) correctly incorporates two adenine deoxyribonucleotides (dAMPs) opposite a TT-CPD (thymine-thymine cyclobutane pyrimidine dimer) lesion. POLH can bypass other types of lesions, such as AP sites and cisplatin-induced intrastrand cross-linked gunanines, preferentially incorporating dAMPs and dGMPs opposite the lesion. While POLH is accurate in translesion synthesis (TLS) across thymine dimers, POLH has a low fidelity in TLS across other DNA damage types and when copying undamaged DNA. One of the protective mechanisms against POLH-induced mutagenesis may be that POLH cannot continue chain elongation after an incorrect nucleotide is incorporated (Matsuda et al. 2000, Masutani et al. 2000).
Equation: Pol eta:damaged DNA template complex + 2 dATP -> 2 PPi + POLH:MonoUb:K164-PCNA:RPA:RFC:(TT-CPD:AA)-DNA Template
Takes place in: nucleoplasm
Catalyst: Pol eta:damaged DNA template complex, DNA-directed DNA polymerase activity (active unit: POLH) (EC 2.7.7.7)
Where:
  POLH:MonoUb:K164-PCNA:RPA:RFC:(TT-CPD:AA)-DNA Template = complex of POLH, MonoUb:K164-PCNA:RPA:RFC:(TT-CPD:AA)-DNA Template
  MonoUb:K164-PCNA:RPA:RFC:(TT-CPD:AA)-DNA Template = complex of RPA heterotrimer, (TT-CPD:AA)-DNA Template, RFC Heteropentamer, MonoUb:K164-PCNA homotrimer
References, PMID: 10801132, 10856253
Leads to: step 5

Step 5: Elongation by POLH
After incorporating two dAMPs opposite the thymine-thymine cyclobutane pyrimidine dimer (TT-CPD), DNA polymerase eta (POLH) can continue translesion DNA synthesis (TLS). POLH preferentially incorporates dAMPs and dGMPs, and may introduce one error per every 18-380 nucleotides (dNMPs) added. POLH stalls after incorporation of a mispaired dNMP, which limits POLH- mediated mutagenesis, in addition to the subsequent polymerase switch (Matsuda et al. 2000, Masutani et al. 2000).
Equation: dNTP + POLH:MonoUb:K164-PCNA:RPA:RFC:(TT-CPD:AA)-DNA Template -> POLH:MonoUb:K164-PCNA:RPA:RFC:(TT-CPD:AA-polydNMP)-DNA Template + PPi
Takes place in: nucleoplasm
Catalyst: POLH:MonoUb:K164-PCNA:RPA:RFC:(TT-CPD:AA)-DNA Template, DNA-directed DNA polymerase activity (active unit: POLH) (EC 2.7.7.7)
Where:
  dNTP = 2'-deoxyribonucleoside triphosphate
  POLH:MonoUb:K164-PCNA:RPA:RFC:(TT-CPD:AA-polydNMP)-DNA Template = complex of POLH, (TT-CPD:AA-polydNMP)-DNA Template, MonoUb:K164-PCNA:RPA:RFC
References, PMID: 10801132, 10856253
Leads to: step 6
Leads on, in another pathway, to: TRIM25 binds monoUb:164-PCNA (in Termination of translesion DNA synthesis); Termination of translesion DNA synthesis

Step 6: SPRTN binds monoUb:K164-PCNA associated with POLH
SPRTN (Spartan, C1orf124, DVC1) contains a PIP box and a UBZ domain that both participate in binding to monoubiquitinated PCNA (MonoUb:K164-PCNA), thus regulating POLH-mediated translesion DNA synthesis (TLS). The SPRTN UBZ domain may also interact with other monoubiquitinated proteins at the site of DNA damage. SPRTN can also bind RAD18 and function in a positive feedback loop to increase (or maintain) PCNA monoubiquitination (Centore et al. 2012, Ghosal et al. 2012).
Endogenous SPRTN is predominantly expressed during S and G2 phases of the cell cycle, and is rapidly degraded by the APC:CDH1 complex at mitotic exit (Mosbech et al. 2012).
Equation: POLH:MonoUb:K164-PCNA:RPA:RFC:(TT-CPD:AA-polydNMP)-DNA Template + SPRTN -> SPRTN:POLH:MonoUb:K164-PCNA:RPA:RFC:(TT-CPD:AA-polydNMP)-DNA Template
Takes place in: nucleoplasm
Where:
  SPRTN:POLH:MonoUb:K164-PCNA:RPA:RFC:(TT-CPD:AA-polydNMP)-DNA Template = complex of POLH:MonoUb:K164-PCNA:RPA:RFC:(TT-CPD:AA-polydNMP)-DNA Template, SPRTN
References, PMID: 22681887, 23042605, 22902628
Leads to: step 7

Step 7: SPRTN recruits VCP to monoUb:K164-PCNA associated with POLH
SPRTN (Spartan, C1orf124, DVC1) contains a SHP box that binds the hexameric AAA-ATPase VCP (p97). SPRTN recruits VCP, in complex with VCP adaptors NPLOC4 and UFD1L, to monoubiquitinated PCNA (MonoUb:K164-PCNA) associated with POLH at DNA damage sites (Ghosal et al. 2012, Davis et al. 2012, Mosbech et al. 2012).
Equation: NPLOC4:UFD1L:VCP + SPRTN:POLH:MonoUb:K164-PCNA:RPA:RFC:(TT-CPD:AA-polydNMP)-DNA Template -> NPLOC4:UFD1L:VCP:SPRTN:POLH:MonoUb:K164-PCNA:RPA:RFC:(TT-CPD:AA-polydNMP)-DNA Template
Takes place in: nucleoplasm
Where:
  NPLOC4:UFD1L:VCP = complex of NPLOC4, VCP hexamer, UFD1
  VCP hexamer = complex of 6 VCP
  NPLOC4:UFD1L:VCP:SPRTN:POLH:MonoUb:K164-PCNA:RPA:RFC:(TT-CPD:AA-polydNMP)-DNA Template = complex of NPLOC4:UFD1L:VCP, SPRTN:POLH:MonoUb:K164-PCNA:RPA:RFC:(TT-CPD:AA-polydNMP)-DNA Template
References, PMID: 23042605, 23042607, 22902628
Leads to: step 8

Step 8: SPRTN:VCP-mediated release of POLH from monoUb:K164-PCNA
The ATP-ase activity of VCP facilitates release of POLH (DNA polymerase eta) from monoubiquitinated PCNA (MonoUb:K164-PCNA) at DNA damage sites, thus ending POLH-mediated translesion DNA synthesis (TLS) (Davis et al. 2012, Mosbech et al. 2012). Although conjugation of the ubiquitin-like protein ISG15 to PCNA has been found to terminate POLH-dependent TLS, the SPRTN:VCP complex has been implicated in serving as an alternative termination pathway (Park et al. 2014). Since VCP has been found to undergo ISGylation (Giannakopoulos et al. 2005), it remains to be determined whether SPRTN, VCP and the ISG15-conjugating system function in the same TLS-regulatory pathway or two separate pathways.
Equation: NPLOC4:UFD1L:VCP:SPRTN:POLH:MonoUb:K164-PCNA:RPA:RFC:(TT-CPD:AA-polydNMP)-DNA Template + ATP -> POLH + ADP + NPLOC4:UFD1L:VPC:SPRTN:MonoUb:K164-PCNA:RPA:RFC:(TT-CPD:AA-polydNMP)-Template DNA
Takes place in: nucleoplasm
Catalyst: NPLOC4:UFD1L:VCP:SPRTN:POLH:MonoUb:K164-PCNA:RPA:RFC:(TT-CPD:AA-polydNMP)-DNA Template, ATP hydrolysis activity (active unit: VCP hexamer) (EC 3.6.1.3)
Where:
  NPLOC4:UFD1L:VPC:SPRTN:MonoUb:K164-PCNA:RPA:RFC:(TT-CPD:AA-polydNMP)-Template DNA = complex of NPLOC4:UFD1L:VCP, (TT-CPD:AA-polydNMP)-DNA Template, MonoUb:K164-PCNA:RPA:RFC, SPRTN
References, PMID: 16139798, 24768535, 23042605, 23042607

Participating genes (19): NPLOC4, PCNA, POLH, RCHY1, RFC1, RFC2, RFC3, RFC4, RFC5, RPA1, RPA2, RPA3, RPS27A, SPRTN, UBA52, UBB, UBC, UFD1, VCP